EC 2.1.1.4, acetylserotonin O-methyltransferase (SABIO-RK enzyme)
Other names: S-adenosyl-L-methionine:N-acetylserotonin O-methyltransferase; hydroxyindole methyltransferase; hydroxyindole O-methyltransferase; N-acetylserotonin O-methyltransferase; acetylserotonin methyltransferase
Class: Transferases > Transferring one-carbon groups > Methyltransferases

Reactions measured:
- S-Adenosyl-L-methionine + N-Acetylserotonin <-> S-Adenosyl-L-homocysteine + Melatonin
- S-Adenosyl-L-methionine + 5-Hydroxyindoleacetate <-> S-Adenosyl-L-homocysteine + 5-Methoxyindoleacetate